Curated chemical-gene interactions, Comparative Toxicogenomics Database (part 68 of 72)
Organism: Homo sapiens

- the compound results in increased glutathione metabolic process, in A549 Cells (PMID 29374380)
- the compound results in increased glutathione metabolic process, in Neural Stem Cells, Cell Line, Tumor (PMID 27624276)
- [the compound results in increased glutathione metabolic process] which results in decreased abundance of Glutathione, in A549 Cells (PMID 29374380)
- [the compound results in increased glutathione metabolic process] which results in decreased abundance of Glutathione, in Neural Stem Cells, Cell Line, Tumor (PMID 27624276)
- [the compound results in increased glutathione metabolic process] which results in increased abundance of Glutathione Disulfide, in Neural Stem Cells, Cell Line, Tumor (PMID 27624276)
- S-Adenosylmethionine inhibits the reaction [the compound results in increased glutathione metabolic process], in Neural Stem Cells, Cell Line, Tumor (PMID 27624276)
- salvianolic acid B inhibits the reaction [[[Air Pollutants results in increased abundance of the compound] which affects glutathione metabolic process] which results in decreased abundance of Glutathione], in Bronchi, Epithelial Cells, Cell Line (PMID 35795853)
- ST2825 inhibits the reaction [[[Air Pollutants results in increased abundance of the compound] which affects glutathione metabolic process] which results in decreased abundance of Glutathione], in Bronchi, Epithelial Cells, Cell Line (PMID 35795853)
- sulforaphane inhibits the reaction [[Tobacco Smoke Pollution co-treated with the compound] results in increased glutathione metabolic process], in Bronchi, Epithelial Cells, Cell Line, Transformed (PMID 32387680)
- sulforaphane inhibits the reaction [[[Tobacco Smoke Pollution co-treated with the compound] results in increased glutathione metabolic process] which results in decreased abundance of Glutathione], in Bronchi, Epithelial Cells, Cell Line, Transformed (PMID 32387680)
- [Tobacco Smoke Pollution co-treated with the compound] results in increased glutathione metabolic process, in Bronchi, Epithelial Cells, Cell Line, Transformed (PMID 32387680)
- [[Tobacco Smoke Pollution co-treated with the compound] results in increased glutathione metabolic process] which results in decreased abundance of Glutathione, in Bronchi, Epithelial Cells, Cell Line, Transformed (PMID 32387680)
- 4-phenylbutyric acid inhibits the reaction [the compound results in decreased glutathione peroxidase activity], in Neurons, Cell Line, Tumor (PMID 36700298)
- Chloroquine inhibits the reaction [the compound results in decreased glutathione peroxidase activity], in Neurons, Cell Line, Tumor (PMID 36700298)
- the compound results in decreased glutathione peroxidase activity, in Myocytes, Cardiac, Cell Line, Transformed (PMID 30986742)
- the compound results in decreased glutathione peroxidase activity, in Myocytes, Cardiac, Cell Line (PMID 37278136)
- the compound results in decreased glutathione peroxidase activity, in Neurons, Cell Line, Tumor (PMID 36700298)
- [Vehicle Emissions results in increased abundance of the compound] which affects glycerophospholipid metabolic process, in A549 Cells (PMID 37832483)
- [[Vehicle Emissions results in increased abundance of the compound] which affects glycerophospholipid metabolic process] which results in increased abundance of Cardiolipins, in A549 Cells (PMID 37832483)
- [[Vehicle Emissions results in increased abundance of the compound] which affects glycerophospholipid metabolic process] which results in increased abundance of Phosphatidylcholines, in A549 Cells (PMID 37832483)
- [[Vehicle Emissions results in increased abundance of the compound] which affects glycerophospholipid metabolic process] which results in increased abundance of phosphatidylethanolamine, in A549 Cells (PMID 37832483)
- [Vehicle Emissions results in increased abundance of the compound] which results in decreased H3K27me3 modified histone binding, in Foreskin, Epidermis, Keratinocytes, Cells, Cultured (PMID 31551408)
- [Vehicle Emissions results in increased abundance of the compound] which results in decreased H3K27me3 modified histone binding, in Keratinocytes, Cell Line (PMID 31551408)
- [[Vehicle Emissions results in increased abundance of the compound] which results in decreased H3K27me3 modified histone binding] which affects the expression of EZH2 mRNA, in Foreskin, Epidermis, Keratinocytes, Cells, Cultured (PMID 31551408)
- [[Vehicle Emissions results in increased abundance of the compound] which results in decreased H3K27me3 modified histone binding] which affects the expression of EZH2 mRNA, in Keratinocytes, Cell Line (PMID 31551408)
- [[Vehicle Emissions results in increased abundance of the compound] which results in decreased H3K27me3 modified histone binding] which affects the expression of KDM2A mRNA, in Foreskin, Epidermis, Keratinocytes, Cells, Cultured (PMID 31551408)
- [[Vehicle Emissions results in increased abundance of the compound] which results in decreased H3K27me3 modified histone binding] which affects the expression of KDM2A mRNA, in Keratinocytes, Cell Line (PMID 31551408)
- [Air Pollutants results in increased abundance of the compound] which results in decreased hemoglobin biosynthetic process, in Blood (PMID 28153527)
- the compound affects hemoglobin metabolic process, in Blood (PMID 31851346)
- the compound affects high voltage-gated calcium channel activity, in Pluripotent Stem Cells, Myocytes, Cardiac (PMID 30806761)
- the compound affects histone modification, in Blood, Leukocytes (PMID 27918982)
- 10-(6'-plastoquinonyl)decyltriphenylphosphonium inhibits the reaction [the compound results in decreased homotypic cell-cell adhesion], in Cornea, Epithelial Cells, Cell Line, Transformed (PMID 39393465)
- the compound results in decreased homotypic cell-cell adhesion, in Cornea, Epithelial Cells, Cell Line, Transformed (PMID 39393465)
- [Air Pollutants results in increased abundance of the compound] which affects host-mediated regulation of intestinal microbiota composition, in Intestines, Feces (PMID 38123012)
- the compound analog results in increased hydrogen peroxide biosynthetic process, in Lung, Epithelial Cells, Cell Line, Tumor (PMID 22331617)
- the compound results in increased hydrogen peroxide biosynthetic process, in Lung, Epithelial Cells, Cell Line, Tumor (PMID 22331617)
- the compound results in increased import into cell, in Dendritic Cells (PMID 17630318)
- the compound affects inflammatory response, in Respiratory System (PMID 16330366, 27152705)
- the compound affects inflammatory response, in Blood (PMID 25233101)
- the compound affects inflammatory response, in Plasma (PMID 26967543)
- [the compound results in increased abundance of Aluminum] which results in increased inflammatory response, in Lung (PMID 27586245)
- [the compound results in increased abundance of Barium] which results in increased inflammatory response, in Lung (PMID 27586245)
- [the compound results in increased abundance of Iron] which results in increased inflammatory response, in Lung (PMID 27586245)
- [the compound results in increased abundance of Vanadium] which results in increased inflammatory response, in Lung (PMID 27586245)
- the compound results in increased inflammatory response, in Blood (PMID 18470293)
- the compound results in increased inflammatory response, in Plasma (PMID 25479755)
- the compound results in increased inflammatory response, in Uterus (PMID 27120296)
- the compound results in increased inflammatory response, in Serum (PMID 26294199)
- the compound results in increased inflammatory response, in Lung (PMID 22436577)
- the compound affects insulin metabolic process, in Blood (PMID 25233101)
- [[[Vehicle Emissions results in increased abundance of the compound] which results in decreased T cell cytokine production] which results in decreased interleukin-10 production] which results in decreased secretion of IL10 protein, in Tears (PMID 26588473)
- [[[Vehicle Emissions results in increased abundance of the compound] which results in decreased T cell cytokine production] which results in decreased interleukin-5 production] which results in decreased secretion of IL5 protein, in Tears (PMID 26588473)
- [Air Pollutants results in increased abundance of the compound] which results in decreased learning or memory, in Brain (PMID 26641520)
- the compound results in decreased learning or memory, in Brain (PMID 31881430)
- [Vehicle Emissions results in increased abundance of the compound] which results in decreased learning or memory, in Brain (PMID 26641520)
- 2-(4-morpholinyl)-8-phenyl-4H-1-benzopyran-4-one inhibits the reaction [the compound results in increased leukocyte adhesion to vascular endothelial cell], in Human Umbilical Vein Endothelial Cells, Cell Line (PMID 25876056)
- 3-(4-methylphenylsulfonyl)-2-propenenitrile inhibits the reaction [the compound results in increased leukocyte adhesion to vascular endothelial cell], in Human Umbilical Vein Endothelial Cells, Cell Line (PMID 25876056)
- the compound results in increased leukocyte adhesion to vascular endothelial cell, in Human Umbilical Vein Endothelial Cells, Cell Line (PMID 25876056)
- U 0126 inhibits the reaction [the compound results in increased leukocyte adhesion to vascular endothelial cell], in Human Umbilical Vein Endothelial Cells, Cell Line (PMID 25876056)
- the compound results in decreased leukocyte homeostasis, in Leukocytes (PMID 30826618)
- ALB protein promotes the reaction [the compound results in increased leukocyte migration involved in inflammatory response], in Lung (PMID 30953400)
- the compound promotes the reaction [ALB protein results in increased leukocyte migration involved in inflammatory response], in Lung (PMID 30953400)
- [Air Pollutants results in increased abundance of the compound] which results in increased lipid catabolic process, in Turbinates, Fibroblasts, Cells, Cultured (PMID 30758914)
- [[Air Pollutants results in increased abundance of the compound] which results in increased lipid catabolic process] which results in increased abundance of Malondialdehyde, in Turbinates, Fibroblasts, Cells, Cultured (PMID 30758914)
- ARG2 protein affects the reaction [the compound results in increased lipid catabolic process], in Bronchi, Epithelial Cells, Cell Line (PMID 26989813)
- Curcumin inhibits the reaction [the compound results in increased lipid catabolic process], in Lung, Epithelial Cells, Cell Line (PMID 22273695)
- Curcumin inhibits the reaction [the compound results in increased lipid catabolic process], in MCF-7 Cells (PMID 22273695)
- the compound affects lipid catabolic process, in Myocytes, Cardiac, Cell Line, Transformed (PMID 30986742)
- the compound affects lipid catabolic process, in Bronchi, Epithelial Cells, Cell Line (PMID 32911023)
- [the compound affects lipid catabolic process] which results in increased abundance of Malondialdehyde, in Myocytes, Cardiac, Cell Line, Transformed (PMID 30986742)
- [the compound affects lipid catabolic process] which results in increased abundance of Malondialdehyde, in Bronchi, Epithelial Cells, Cell Line (PMID 32911023)
- the compound results in increased lipid catabolic process, in Lung, Cell Line, Tumor (PMID 21233593)
- the compound results in increased lipid catabolic process, in Lung, Epithelial Cells, Cell Line (PMID 22273695)
- the compound results in increased lipid catabolic process, in MCF-7 Cells (PMID 22273695)
- the compound results in increased lipid catabolic process, in Bronchi, Epithelial Cells, Cell Line (PMID 26989813)
- Thioctic Acid inhibits the reaction [[[Air Pollutants results in increased abundance of the compound] which results in increased lipid catabolic process] which results in increased abundance of Malondialdehyde], in Turbinates, Fibroblasts, Cells, Cultured (PMID 30758914)
- 4-phenylbutyric acid inhibits the reaction [[the compound results in increased lipid oxidation] which results in increased abundance of Malondialdehyde], in Neurons, Cell Line, Tumor (PMID 36700298)
- Acetylcysteine inhibits the reaction [[Vehicle Emissions results in increased abundance of the compound] which results in increased lipid oxidation], in A549 Cells (PMID 37832483)
- Acetylcysteine inhibits the reaction [[Vehicle Emissions results in increased abundance of the compound] which results in increased lipid oxidation], in Bronchi, Epithelial Cells, Cell Line, Transformed (PMID 37832483)
- Chloroquine inhibits the reaction [[the compound results in increased lipid oxidation] which results in increased abundance of Malondialdehyde], in Neurons, Cell Line, Tumor (PMID 36700298)
- the compound results in increased lipid oxidation, in Epidermis, Keratinocytes (PMID 30716388)
- the compound results in increased lipid oxidation, in Keratinocytes, Cell Line (PMID 29103985)
- the compound results in increased lipid oxidation, in Neural Stem Cells, Cell Line, Tumor (PMID 27624276)
- the compound results in increased lipid oxidation, in Neurons, Cell Line, Tumor (PMID 36700298)
- [the compound results in increased lipid oxidation] which results in increased abundance of 4-hydroxy-2-nonenal, in Epidermis, Keratinocytes (PMID 30716388)
- [the compound results in increased lipid oxidation] which results in increased abundance of 4-hydroxy-2-nonenal, in Keratinocytes, Cell Line (PMID 29103985)
- [the compound results in increased lipid oxidation] which results in increased abundance of Malondialdehyde, in Neural Stem Cells, Cell Line, Tumor (PMID 27624276)
- [the compound results in increased lipid oxidation] which results in increased abundance of Malondialdehyde, in Neurons, Cell Line, Tumor (PMID 36700298)
- sulforaphane inhibits the reaction [[Tobacco Smoke Pollution co-treated with the compound] results in increased lipid oxidation], in Bronchi, Epithelial Cells, Cell Line, Transformed (PMID 32387680)
- sulforaphane inhibits the reaction [[[Tobacco Smoke Pollution co-treated with the compound] results in increased lipid oxidation] which results in increased abundance of Malondialdehyde], in Bronchi, Epithelial Cells, Cell Line, Transformed (PMID 32387680)
- sulforaphane metabolite inhibits the reaction [[Tobacco Smoke Pollution co-treated with the compound] results in increased lipid oxidation], in Bronchi, Epithelial Cells, Cell Line, Transformed (PMID 32387680)
- sulforaphane metabolite inhibits the reaction [[[Tobacco Smoke Pollution co-treated with the compound] results in increased lipid oxidation] which results in increased abundance of Malondialdehyde], in Bronchi, Epithelial Cells, Cell Line, Transformed (PMID 32387680)
- [Tobacco Smoke Pollution co-treated with the compound] results in increased lipid oxidation, in Bronchi, Epithelial Cells, Cell Line, Transformed (PMID 32387680)
- [[Tobacco Smoke Pollution co-treated with the compound] results in increased lipid oxidation] which results in increased abundance of Malondialdehyde, in Bronchi, Epithelial Cells, Cell Line, Transformed (PMID 32387680)
- [Vehicle Emissions results in increased abundance of the compound] which results in increased lipid oxidation, in A549 Cells (PMID 37832483)
- [Vehicle Emissions results in increased abundance of the compound] which results in increased lipid oxidation, in Bronchi, Epithelial Cells, Cell Line, Transformed (PMID 37832483)
- [[Air Pollutants results in increased abundance of [the compound co-treated with Nitrogen Dioxide]] which affects L-phenylalanine metabolic process] which affects the abundance of Phenylalanine, in Serum (PMID 35091019)
- the compound affects lymphocyte homeostasis, in Fetal Blood (PMID 16203253)
- the compound results in decreased lysosomal lumen acidification, in Monocytes, Cells, Cultured (PMID 23236439)
- [CSF1 protein results in increased macrophage activation] which results in decreased susceptibility to the compound, in Macrophages (PMID 25858758)
- the compound affects macrophage differentiation, in Monocytes, Cells, Cultured (PMID 23236439)
- [the compound affects macrophage differentiation] which affects regulation of mitochondrial membrane potential, in Monocytes, Cells, Cultured, Mitochondrial Membranes (PMID 23236439)
- N-(1,2,3,5,6,7-hexahydro-S-indacen-4-ylcarbamoyl)-4-(2-hydroxy-2-propanyl)-2-furansulfonamide inhibits the reaction [[the compound affects maintenance of blood-brain barrier] which results in increased transport of fluorescein isothiocyanate dextran], in Brain, Microvessels, Endothelial Cells, Cells, Cultured (PMID 33159583)
- NOTCH1 protein affects the reaction [[the compound affects maintenance of blood-brain barrier] which results in increased transport of fluorescein isothiocyanate dextran], in Brain, Microvessels, Endothelial Cells, Cells, Cultured (PMID 33159583)
- the compound affects maintenance of blood-brain barrier, in Brain, Microvessels, Endothelial Cells, Cells, Cultured (PMID 33159583)
- [the compound affects maintenance of blood-brain barrier] which results in increased transport of fluorescein isothiocyanate dextran, in Brain, Microvessels, Endothelial Cells, Cells, Cultured (PMID 33159583)
- the compound results in decreased melanin biosynthetic process, in Skin, Cell Line, Tumor (PMID 23700242)
- the compound results in increased membrane disassembly, in Neurons, Cell Line, Tumor (PMID 28153600)
- Butylated Hydroxyanisole inhibits the reaction [the compound results in increased membrane lipid catabolic process], in Brain, Cell Line, Tumor (PMID 36007723)
- the compound results in increased membrane lipid catabolic process, in Brain, Cell Line, Tumor (PMID 36007723)
- [[[Vehicle Emissions results in increased abundance of Air Pollutants] which results in increased abundance of the compound] which results in increased membrane lipid catabolic process] which results in increased abundance of 8-epi-prostaglandin F2alpha, in Urine (PMID 34417545)
- [[Air Pollutants results in increased abundance of the compound] which affects nervous system process] which affects memory, in Brain (PMID 34750260)
- [Air Pollutants results in increased abundance of the compound] which results in decreased memory, in Brain (PMID 26641520)
- [Vehicle Emissions results in increased abundance of the compound] which results in decreased memory, in Brain (PMID 26641520)
- the compound affects methionine metabolic process, in Plasma (PMID 33993003)
- [Vehicle Emissions results in increased abundance of the compound] which affects methylated histone binding, in Foreskin, Epidermis, Keratinocytes, Cells, Cultured (PMID 31551408)
- [Vehicle Emissions results in increased abundance of the compound] which affects methylated histone binding, in Keratinocytes, Cell Line (PMID 31551408)
- [[Vehicle Emissions results in increased abundance of the compound] which affects methylated histone binding] which affects the expression of EZH2 mRNA, in Foreskin, Epidermis, Keratinocytes, Cells, Cultured (PMID 31551408)
- [[Vehicle Emissions results in increased abundance of the compound] which affects methylated histone binding] which affects the expression of EZH2 mRNA, in Keratinocytes, Cell Line (PMID 31551408)
- [[Vehicle Emissions results in increased abundance of the compound] which affects methylated histone binding] which affects the expression of KDM2A mRNA, in Foreskin, Epidermis, Keratinocytes, Cells, Cultured (PMID 31551408)
- [[Vehicle Emissions results in increased abundance of the compound] which affects methylated histone binding] which affects the expression of KDM2A mRNA, in Keratinocytes, Cell Line (PMID 31551408)
- the compound affects methylation, in Blood (PMID 32349365)
- the compound results in decreased methylation, in Cells (PMID 22055874)
- the compound results in increased micronucleus organization, in Epithelial Cells (PMID 22400801)
- the compound results in increased microtubule cytoskeleton organization, in Caco-2 Cells, Microvessels, Cytoskeleton (PMID 21658250)
- [Air Pollutants results in increased abundance of the compound] which results in decreased microvillus organization, in A549 Cells (PMID 25847963)
- [[Vehicle Emissions results in increased abundance of Air Pollutants] which results in increased abundance of the compound] which affects miRNA transcription, in Blood Cells (PMID 29980036)
- the compound affects miRNA transport, in Lung, Cell Line, Transformed, Extracellular Vesicles (PMID 31520698)
- [the compound affects miRNA transport] which results in decreased transport of MIR141 mRNA, in Lung, Cell Line, Transformed, Extracellular Vesicles (PMID 31520698)
- [the compound affects miRNA transport] which results in decreased transport of MIR146B mRNA, in Lung, Cell Line, Transformed, Extracellular Vesicles (PMID 31520698)
- [the compound affects miRNA transport] which results in decreased transport of MIR188 mRNA, in Lung, Cell Line, Transformed, Extracellular Vesicles (PMID 31520698)
- [the compound affects miRNA transport] which results in decreased transport of MIR33A mRNA, in Lung, Cell Line, Transformed, Extracellular Vesicles (PMID 31520698)
- [the compound affects miRNA transport] which results in decreased transport of MIR4449 mRNA, in Lung, Cell Line, Transformed, Extracellular Vesicles (PMID 31520698)
- [the compound affects miRNA transport] which results in decreased transport of MIR887 mRNA, in Lung, Cell Line, Transformed, Extracellular Vesicles (PMID 31520698)
- [the compound affects miRNA transport] which results in increased transport of MIR200A mRNA, in Lung, Cell Line, Transformed, Extracellular Vesicles (PMID 31520698)
- [the compound affects miRNA transport] which results in increased transport of MIR3195 mRNA, in Lung, Cell Line, Transformed, Extracellular Vesicles (PMID 31520698)
- [the compound affects miRNA transport] which results in increased transport of MIR3960 mRNA, in Lung, Cell Line, Transformed, Extracellular Vesicles (PMID 31520698)
- [the compound affects miRNA transport] which results in increased transport of MIR4497 mRNA, in Lung, Cell Line, Transformed, Extracellular Vesicles (PMID 31520698)
- [the compound affects miRNA transport] which results in increased transport of MIR455 mRNA, in Lung, Cell Line, Transformed, Extracellular Vesicles (PMID 31520698)
- [the compound affects miRNA transport] which results in increased transport of MIR556 mRNA, in Lung, Cell Line, Transformed, Extracellular Vesicles (PMID 31520698)
- the compound results in decreased mitochondrial cytochrome c oxidase assembly, in Lymphocytes, Mitochondria (PMID 29202419)
- necrostatin-1 inhibits the reaction [the compound results in increased mitochondrial depolarization], in Cornea, Epithelial Cells, Mitochondria (PMID 35247514)
- the compound results in increased mitochondrial depolarization, in Cornea, Epithelial Cells, Mitochondria (PMID 35247514)
- [[Air Pollutants, Occupational results in increased abundance of Dust] which results in increased abundance of the compound] which affects mitochondrial DNA metabolic process, in Blood, Mitochondria (PMID 28274239)
- the compound affects mitochondrial DNA metabolic process, in Leukocytes (PMID 26672058)
- the compound results in decreased mitochondrial DNA metabolic process, in T-Lymphocytes (PMID 28289216)
- [[Air Pollutants results in increased abundance of the compound] which affects mitochondrial genome maintenance] which results in increased mutagenesis of ATP6 gene, in Placenta, Mitochondria (PMID 34785263)
- [[Air Pollutants results in increased abundance of the compound] which affects mitochondrial genome maintenance] which results in increased mutagenesis of ATP8 gene, in Placenta, Mitochondria (PMID 34785263)
- [[Air Pollutants results in increased abundance of the compound] which affects mitochondrial genome maintenance] which results in increased mutagenesis of ND5 gene, in Placenta, Mitochondria (PMID 34785263)
- [Folic Acid co-treated with Vitamin B 6 co-treated with Vitamin B 12] inhibits the reaction [the compound results in decreased mitochondrial genome maintenance], in T-Lymphocytes, Helper-Inducer (PMID 28289216)
- the compound affects mitochondrial genome maintenance, in Blood (PMID 28821289)
- the compound results in decreased mitochondrial genome maintenance, in T-Lymphocytes, Helper-Inducer (PMID 28289216)
- the compound results in decreased mitochondrial respiratory chain complex II assembly, in Lymphocytes, Mitochondria (PMID 29202419)
- the compound results in decreased mitochondrial respiratory chain complex III assembly, in Lymphocytes, Mitochondria (PMID 29202419)
- the compound affects mitochondrial translation, in Blood (PMID 28821289)
- [Air Pollutants results in increased abundance of the compound] which results in decreased mitochondrion organization, in Bronchi, Epithelial Cells, Cell Line (PMID 30278417)
- [Air Pollutants results in increased abundance of the compound] which results in decreased mitochondrion organization, in Bronchi, Epithelial Cells, Cells, Cultured (PMID 30278417)
- [Air Pollutants results in increased abundance of the compound] which results in decreased mitochondrion organization, in A549 Cells (PMID 25847963)
- the compound affects mitochondrion organization, in Dermis, Fibroblasts, Cells, Cultured (PMID 30213068)
- the compound results in decreased mitochondrion organization, in Neurons, Cell Line, Tumor, Mitochondria (PMID 34718062)
- the compound results in decreased mitochondrion organization, in A549 Cells, Mitochondria (PMID 37126650)
- the compound affects mitotic cleavage furrow ingression, in Lung, A549 Cells (PMID 37586242)
- the compound affects mitotic M phase, in Lung, A549 Cells (PMID 37586242)
- [[Polystyrenes results in increased abundance of the compound] which results in increased negative regulation of mitotic cell cycle] which results in increased mitotic S phase, in A549 Cells (PMID 31756791)
- the compound affects mitotic spindle organization, in Lung, A549 Cells (PMID 37586242)
- [Air Pollutants results in increased abundance of the compound] which results in increased modulation by virus of host process, in A549 Cells (PMID 31669364)
- [[Air Pollutants results in increased abundance of the compound] which results in increased modulation by virus of host process] which results in decreased expression of CASP3 protein, in A549 Cells (PMID 31669364)
- [[Air Pollutants results in increased abundance of the compound] which results in increased modulation by virus of host process] which results in decreased expression of CASP9 protein, in A549 Cells (PMID 31669364)
- [[Air Pollutants results in increased abundance of the compound] which results in increased modulation by virus of host process] which results in decreased expression of TBK1 protein, in A549 Cells (PMID 31669364)
- [[Air Pollutants results in increased abundance of the compound] which results in increased modulation by virus of host process] which results in decreased phosphorylation of IRF3 protein, in A549 Cells (PMID 31669364)
- [[Air Pollutants results in increased abundance of the compound] which results in increased modulation by virus of host process] which results in increased phosphorylation of MAPK1 protein, in A549 Cells (PMID 31669364)
- [[Air Pollutants results in increased abundance of the compound] which results in increased modulation by virus of host process] which results in increased phosphorylation of MAPK3 protein, in A549 Cells (PMID 31669364)
- benzyloxycarbonylleucyl-leucyl-leucine aldehyde inhibits the reaction [[[Air Pollutants results in increased abundance of the compound] which results in increased modulation by virus of host process] which results in decreased phosphorylation of IRF3 protein], in A549 Cells (PMID 31669364)
- the compound affects monocyte homeostasis, in Blood (PMID 26691826)
- [[Air Pollutants, Occupational results in increased abundance of the compound] which affects mucus secretion] which affects mucus layer, in Conjunctiva, Goblet Cells, Mucus (PMID 31801686)
- the compound affects musculoskeletal movement, in Musculoskeletal System (PMID 29364820)
- [[Vehicle Emissions results in increased abundance of the compound] which co-treated with Oleic Acid] results in decreased NADH dehydrogenase (ubiquinone) activity, in Hep G2 Cells, Mitochondria (PMID 31340670)
- sulforaphane inhibits the reaction [[Tobacco Smoke Pollution co-treated with the compound] results in increased NADPH oxidation], in Bronchi, Epithelial Cells, Cell Line, Transformed (PMID 32387680)
- sulforaphane metabolite inhibits the reaction [[Tobacco Smoke Pollution co-treated with the compound] results in increased NADPH oxidation], in Bronchi, Epithelial Cells, Cell Line, Transformed (PMID 32387680)
- [Tobacco Smoke Pollution co-treated with the compound] results in increased NADPH oxidation, in Bronchi, Epithelial Cells, Cell Line, Transformed (PMID 32387680)
- the compound results in decreased natural killer cell mediated cytotoxicity, in Killer Cells, Natural (PMID 23618096)
- [Poly I-C co-treated with the compound] results in decreased natural killer cell mediated cytotoxicity, in Killer Cells, Natural (PMID 23618096)
- the compound results in increased necroptotic process, in Cornea, Epithelial Cells (PMID 35247514)
- [the compound results in increased necroptotic process] which results in increased expression of RIPK1 protein, in Cornea, Epithelial Cells (PMID 35247514)
- [the compound results in increased necroptotic process] which results in increased expression of RIPK3 protein, in Cornea, Epithelial Cells (PMID 35247514)
- [the compound results in increased necroptotic process] which results in increased phosphorylation of MLKL protein, in Cornea, Epithelial Cells (PMID 35247514)
- Biological Products inhibits the reaction [the compound affects negative regulation of apoptotic process], in Lung, Epithelial Cells, Cell Line, Tumor (PMID 23454527)
- [Vehicle Emissions results in increased abundance of the compound] which results in increased negative regulation of arachidonic acid secretion, in Bronchi, Epithelial Cells, Cell Line (PMID 30010986)

Compound: Particulate Matter (MeSH D052638)
